Triacylglycerol (18:1(11Z)/18:1(9Z)/18:0) (cpd30588) in ModelSEED biochemistry

Formed in:
- octadecanoyl-CoA + 1,2-Diacyl-sn-glycerol (1-(11Z)-octadecenoyl,2-(9Z)-octadecenoyl, 18:1(11Z)/18:1(9Z)) <=> CoA + Triacylglycerol (18:1(11Z)/18:1(9Z)/18:0) (rxn34824)
Consumed in:
- H2O + Triacylglycerol (18:1(11Z)/18:1(9Z)/18:0) <=> H+ + ocdca + 1,2-Diacyl-sn-glycerol (1-(11Z)-octadecenoyl,2-(9Z)-octadecenoyl, 18:1(11Z)/18:1(9Z)) (rxn35118)